7-methylthioheptanonitrile oxide (cpd23398) in ModelSEED biochemistry

formula C8H17NO2S, charge 0, mass 173.0; SMILES CSCCCCCCC[N+](=O)[O-]; InChIKey QFDYYFFJMWFBIZ-UHFFFAOYSA-N

Synonyms: 1-(methylsulfanyl)-7-aci-nitroheptane; 7-(methylsulfanyl)heptan-1-ylideneazinate

MetaCyc CPD-12398

Formed in:
- O2 + 7-Methylthioheptanaldoxime + Reduced flavin <=> H2O + H+ + Flavin + 7-methylthioheptanonitrile oxide (rxn45509)
Consumed in:
- NADPH + H+ + 7-methylthioheptanonitrile oxide => H2O + NADP + 7-Methylthioheptanaldoxime (rxn21802)
- GSH + 7-methylthioheptanonitrile oxide => H2O + 7-methylthioheptylhydroximoyl-glutathione (rxn21814)